IMP biosynthesis via salvage pathway in Tritrichomonas foetus (Trichomonas foetus) (Tritrichomonas suis)

Class: Purine metabolism

Sub-pathway: IMP from hypoxanthine
Step 1 of 1: Hypoxanthine-guanine-xanthine phosphoribosyltransferase, gene HPT, UniProt P51900, EC 2.4.2.22, 2.4.2.8
  hypoxanthine + 5-phospho-alpha-D-ribose 1-diphosphate => IMP + diphosphate [RHEA:17973]
  guanine + 5-phospho-alpha-D-ribose 1-diphosphate => GMP + diphosphate [RHEA:25424]
  xanthine + 5-phospho-alpha-D-ribose 1-diphosphate => XMP + diphosphate [RHEA:10800]
  Cofactors: Mg(2+)
  Location: Cytoplasm
